Organism: Treponema pallidum (strain DSM 117211 / Nichols)

Sub-pathway: S-adenosyl-L-methionine from L-methionine
Step 1 of 1: S-adenosylmethionine synthase, gene metK (TP_0794), UniProt O83772, EC 2.5.1.6
  L-methionine + ATP + H2O = S-adenosyl-L-methionine + phosphate + diphosphate [RHEA:21080]
  Cofactors: Mg(2+), K(+)
  Location: Cytoplasm
  Function: Catalyzes the formation of S-adenosylmethionine (AdoMet) from methionine and ATP. The overall synthetic reaction is composed of two sequential steps, AdoMet formation and the subsequent tripolyphosphate hydrolysis which occurs prior to release of AdoMet from the enzyme.
  Evidence for the pathway: by sequence model

Pathway: S-adenosyl-L-methionine biosynthesis (amino-acid biosynthesis) in Treponema pallidum (strain DSM 117211 / Nichols).
